N-(nonanoyl)-L-tyrosine + O2 = (2E)-N-(nonanoyl)-2-dehydrotyrosine + H2O2
Rhea reaction RHEA:88459

Participants:
- N-(nonanoyl)-L-tyrosine [N-(nonaoyl)-L-tyrosine(1-)]: CHEBI:747636; formula C18H26NO4, charge -1
- O2 [dioxygen]: CHEBI:15379; formula O2, charge 0; SMILES O=O
- (2E)-N-(nonanoyl)-2-dehydrotyrosine [(2E)-N-(nonanoyl)-2-dehydrotyrosine(1-)]: CHEBI:747708; formula C18H24NO4, charge -1
- H2O2 [hydrogen peroxide]: CHEBI:16240; formula H2O2, charge 0; SMILES OO
Status: approved, chemically balanced.
Specific form of: an N-(fatty acyl)-L-tyrosine + O2 = a (2E)-N-acyl-2-dehydrotyrosine + H2O2 (RHEA:88247)

Literature: PMID:37328106, PMID:34099916
